Text mining of the figure suggests these Mus musculus genes: Proc, act, Das, fa

Caption: The drug-subpathway network in HGCC. The network shows the subpathways (squares) that could be targeted by drugs (diamonds) based on three level of omics data from HGCC database. The associations between genes within subpathway and three level datas are denoted by colors in the ring chart. The color of subpathway and drug indicates the pathway class and drug class. The subpathway classification (risk or protective) is denoted by the color of the square border. The edge width indicated the number of associations between drug and corresponding subpathway at three levels. The size of subpathways increase with the degree which reflects the associations with drugs
Paper: Comprehensive analysis of microglia gene and subpathway signatures for glioma prognosis and drug screening: linking microglia to glioma. Chunlong Zhang, et al. J Transl Med. 2022;20:277. PMC9210642, F6
Pathway figure: Comprehensive analysis of microglia gene and subpathway signatures for glioma prognosis and drug screening: linking microglia to glioma
